Noonan-like syndrome with loose anagen hair
KEGG disease H02191
Category: Congenital malformation

Noonan-like syndrome with loose anagen hair (NSLH) is characterized by features similar to those observed in Noonan syndrome. Besides, the most characteristic feature is the hair anomaly, including easily pluckable, sparse, thin, slow growing. NSLH is caused by the mutations in SHOC2. Recently, the novel NSLH with mutations in PPP1CB has been identified.

## Genes
* (NSLH1) SHOC2 (SHOC2 leucine rich repeat scaffold protein)
* (NSLH2) PPP1CB (protein phosphatase 1 catalytic subunit beta)

## Pathways
* Ras signaling pathway (hsa04014)

## Networks
* MAPK signaling (nt06526)

## Parent group
* Noonan syndrome and related disorders

## Classification
* Human diseases in ICD-11 classification > 20 Developmental anomalies > Multiple developmental anomalies or syndromes > LD2F  Syndromes with multiple structural anomalies, without predominant body system involvement
* Pathway-based classification of diseases > Signal transduction > nt06526  MAPK signaling

## Cross-references
* ICD-11: LD2F.1Y
* MeSH: C564342
* OMIM: 607721 617506

## References
* Cordeddu V et al. Mutation of SHOC2 promotes aberrant protein N-myristoylation and causes Noonan-like syndrome with loose anagen hair. Nat Genet 41:1022-6 (2009) doi:10.1038/ng.425
* Bertola D et al. The recurrent PPP1CB mutation p.Pro49Arg in an additional Noonan-like syndrome individual: Broadening the clinical phenotype. Am J Med Genet A 173:824-828 (2017) doi:10.1002/ajmg.a.38070
